Possible Homo sapiens genes, matched automatically to the figure's text: BID, BAX, DIABLO, ATF6, FADD, FAS, TNF, ATF4, EIF2A, TRAF2

Caption: Three major regulatory pathways of apoptosis and their molecular mechanisms. Mitochondrial Pathway: Pro-apoptotic proteins such as Bax and Bak mediate the release of Cyto-C by forming transmembrane pores in the outer mitochondrial membrane. Cyto-C then binds to Apaf-1 to form the apoptosome, which activates caspase-9, further inducing apoptosis. Anti-apoptotic proteins such as Bcl-2 and Bcl-XL inhibit the activity of pro-apoptotic proteins, thereby preventing apoptosis. Death Receptor Pathway: Death ligands bind to their receptors, recruiting procaspase-8 through the FADD adaptor protein to form the DISC complex. This triggers the self-cleavage and activation of caspase-8, leading to apoptosis. Endoplasmic Reticulum Stress Pathway: Prolonged UPR activation triggers apoptosis via the IRE1α pathway, which activates the ASK1-JNK phosphorylation cascade. This process is further amplified through the PERK and ATF6 pathways, leading to the upregulation of CHOP and subsequent promotion of apoptosis. Apoptosis in osteosarcoma. Apoptosis in osteosarcoma is regulated by mitochondrial pathway, death receptor pathway, and ER stress pathway. These pathways collectively modulate osteosarcoma cell apoptosis
Paper: Natural products reshape osteosarcoma cell fate: promoting cell death. Binghan Yan, et al. Front Pharmacol. 2026 Jun 18;17(NA). PMC13323253, F1
Pathway figure: Three major regulatory pathways of apoptosis and their molecular mechanisms
